glycerol-3-phosphate cytidylyltransferase (EC 2.7.7.39): catalytic mechanism

Glycerol-3-phosphate cytidylyltransferase catalyses the transfer of the cytidylyl group of CTP to sn-glycerol 3-phosphate so the activated glycerol 3-phosphate can be used for the biosynthesis of teichoic acid linkage units in bacterial cell walls.
Reference protein: Glycerol-3-phosphate cytidylyltransferase, tagD (P27623) of Bacillus subtilis (strain 168)
Reaction: hydron (CHEBI:15378) + CTP(4-) (CHEBI:37563) + sn-glycerol 3-phosphate(2-) (CHEBI:57597) => diphosphate(3-) (CHEBI:33019) + (2R)-CDP-glycerol(2-) (CHEBI:58311)

Catalytic residues:
- Lys44 (Lys44 in PDB 1n1d chain A, CATH 3.40.50.620): attractive charge-charge interaction, electrostatic stabiliser, hydrogen bond donor
- Lys46 (Lys46 in PDB 1n1d chain A, CATH 3.40.50.620): attractive charge-charge interaction, electrostatic stabiliser, hydrogen bond donor

Mechanism proposal 1 (rating 3 of 3): Proceeds via a random order reaction mechanism where there is negative cooperativity in the binding of substrates but not in catalysis. Several residues has been implicated in regulating a negative cooperativity between the binding of glycerol-3-phosphate and CTP. However, the NMR and crystallographic data characterising such residues are inconsistent, and as of yet have not explicitly identified the role that individual residues play.
Step 1. The glycerol-3-phosphate initiates a nucleophilic attack on the alpha phosphate of CTP in a substitution reaction. . The magnesium enhances the electrophilicity of the CTP alpha phosphate by reducing the repulsion between this group and the attacking nucleophile. Kinetic studies have shown the divalent magnesium ion to be essential for catalysis. Pattridge et al. [PMID:14506262] suggests that the ion coordinates between the alpha phosphate of the CTP and the attacking phosphate of glycerol-3-phosphate [PMID:14506262].
Chemical components: native state of enzyme regenerated, overall product formed, bimolecular nucleophilic substitution, overall reactant used, rate-determining step
References: A prototypical cytidylyltransferase: CTP:glycerol-3-phosphate cytidylyltransferase from Bacillus subtilis (PMID:10508782); Cognition, Mechanism, and Evolutionary Relationships in Aminoacyl-tRNA Synthetases (PMID:8352600); Glycerol-3-phosphate Cytidylyltransferase: STRUCTURAL CHANGES INDUCED BY BINDING OF CDP-GLYCEROL AND THE ROLE OF LYSINE RESIDUES IN CATALYSIS (PMID:14506262); doi:10.12659/MSM.883535
